MNXR127596: palmitoyl-CoA hydrolase

Reaction: glutarate + H(+) + CoA = glutaryl-CoA + H2O
Mass and charge balanced.
Compounds:
- glutarate (MNXM1021; chebi:30921), C5H6O4, charge -2, SMILES O=C([O-])CCCC(=O)[O-]
- H(+) (MNXM1; mnx:PROTON), H, charge 1, SMILES [H+]
- CoA (MNXM727276; chebi:57287), C21H32N7O16P3S, charge -4, SMILES CC(C)(COP(=O)([O-])OP(=O)([O-])OC[C@H]1O[C@@H](N2C=NC3=C2N=CN=C3N)[C@H](O)[C@@H]1OP(=O)([O-])[O-])[C@@H](O)C(=O)NCCC(=O)NCCS
- glutaryl-CoA (MNXM1104451; chebi:57378), C26H37N7O19P3S, charge -5, SMILES CC(C)(COP(=O)([O-])OP(=O)([O-])OC[C@H]1O[C@@H](N2C=NC3=C2N=CN=C3N)[C@H](O)[C@@H]1OP(=O)([O-])[O-])[C@@H](O)C(=O)NCCC(=O)NCCSC(=O)CCCC(=O)[O-]
- H2O (WATER; mnx:WATER), H2O, charge 0, SMILES [H]O[H]
EC numbers: 3.1.2; 3.1.2.2 (palmitoyl-CoA hydrolase); 3.1.2.20 (acyl-CoA hydrolase)

The same reaction in each source database:
- Rhea 40575: glutaryl-CoA + H2O = glutarate + CoA + H(+)
- SABIO-RK 12758: H2O + Glutaryl-CoA = Coenzyme A + Glutarate
